A KEGG ortholog group

## Functional classification
- KEGG Orthology (KO) > Not Included in Pathway or Brite > Unclassified: metabolism > Enzymes with EC numbers
- Enzymes > 2. Transferases > 2.4  Glycosyltransferases > 2.4.1  Hexosyltransferases > 2.4.1.391  this ortholog

The ortholog described above: beta-1,2-glucosyltransferase
KEGG ortholog K26286
EC: 2.4.1.391

## Cross-references
- COG: COG1874
- CAZy: GH35

## References
- Kobayashi K et al. Characterization and structural analyses of a novel glycosyltransferase acting on the beta-1,2-glucosidic linkages. J Biol Chem 298:101606 (2022) doi:10.1016/j.jbc.2022.101606
